Roles of N6-methyladenosine (m6A) in immune cells
Potential roles of N6-methyladenosine (m6A) in immune cells. Chang Liu, et al. J Transl Med. 2021;19:251. PMC8186046, F4

The m6A regulatory pathways have the similar axis of writer/eraser/m6A-reader/mRNA/cell functions in common. In general, writer or eraser proteins are responsible for adding or removing m6A modification, then reader proteins recognize the m6A-modified mRNAs, which are divided into different protein families to perform various functions in cells. The regulatory functions of m6A are usually mediated by this pathway in common.

Candidate Homo sapiens genes, from OCR of the figure and alias matching: SMC3
